Organisms with evidence: Pseudomonas fluorescens, Pseudomonas sp. 1-7, Sphingobium indicum, Paraburkholderia phenoliruptrix, Cupriavidus pinatubonensis JMP134, Pseudomonas knackmussii, Corynebacterium glutamicum ATCC 13032, Rhizobium sp. MTP-10005, Rhodococcus jostii RHA1, Rhodococcus opacus, Pseudomonas sp. P51, Sphingobium chlorophenolicum, Hydrogenophaga intermedia
Source: MetaCyc
The source copy stores no step order; order and directions below are inferred from shared metabolites.

Reaction steps:
1. 4-hydroxyacetophenone + NADPH + oxygen + H+ => 4-acetoxyphenol + NADP+ + H2O (EC 1.14.13.84)
   enzyme: 4-hydroxyacetophenone monooxygenase, encoded by hapE (B7T912); cofactors: FAD
   enzyme: 4-hydroxyacetophenone monooxygenase [Pseudomonas fluorescens], encoded by hapA (Q93TJ5); cofactors: FAD
2. 4-acetoxyphenol + H2O => hydroquinone + acetate + H+ (EC 3.1.1.-)
   enzyme: 4-hydroxyphenylacetate hydrolase [Pseudomonas fluorescens], encoded by hapB (B1GRM4)
3. hydroquinone + oxygen => (2Z,4E)-4-hydroxy-6-oxohexa-2,4-dienoate + H+ (EC 1.13.11.66)
   enzyme: hydroquinone 1,2-dioxygenase [Pseudomonas sp. 1-7], encoded by pdcE (D2STN1) + pdcD (D2STN2)
   enzyme: hydroquinone 1,2-dioxygenase [Pseudomonas fluorescens], encoded by hapD (B1GRL9) + HapC (B1GRL8); activated by Fe2+; inhibited by 4-hydroxybenzoate (competitive), o-phenanthroline, 2,2'-dipyridyl, hydrogen peroxide
   enzyme: hydroquinone 1,2-dioxygenase [Sphingobium japonicum], encoded by linE (SJA_P1-01430)
   enzyme: hydroquinone dioxygenase, encoded by pnpC2 (C6FI41) + pnpC1 (C6FI40)
4. (2Z,4E)-4-hydroxy-6-oxohexa-2,4-dienoate + NAD+ + H2O => 2-maleylacetate + NADH + 2 H+ (EC 1.2.1.61)
   enzyme: 4-hydroxymuconic-semialdehyde dehydrogenase [Pseudomonas sp. 1-7], encoded by pdcG (D2STN3)
   enzyme: 4-hydroxymuconic-semialdehyde dehydrogenase, encoded by pnpD (C6FI42)
5. 2-maleylacetate + NAD(P)H + H+ => 3-oxoadipate + NAD(P)+ (EC 1.3.1.32)
   enzyme: maleylacetate reductase, encoded by pnpE (C1I208)
   enzyme: maleylacetate reductase [Burkholderia phenoliruptrix], encoded by tftE (Q45072)
   enzyme: 2-maleylacetate reductase [Ralstonia eutropha], encoded by tcpD (Q471H8)
   enzyme: maleylacetate reductase [Sphingobium japonicum], encoded by linF (SJA_C2-04820)
   enzyme: 2-maleylacetate reductase, encoded by clcE
   enzyme: maleylacetate reductase [Pseudomonas knackmussii], encoded by clcE (O30847)
   enzyme: maleylacetate reductase [Ralstonia eutropha], encoded by tfdFI (Reut_D6463)
   enzyme: maleylacetate reductase [Corynebacterium glutamicum], encoded by Cgl1159 (Q8NR93), Cgl3057 (Q8NL91)
   enzyme: maleylacetate reductase [Rhizobium sp. MTP-10005], encoded by graC (A1IIX4)
   enzyme: maleylacetate reductase [Rhodococcus jostii], encoded by tsdD (Q0SFL7)
   enzyme: maleylacetate reductase [Rhodococcus opacus], encoded by macA (O84992)
   enzyme: 2-maleylacetate reductase [Pseudomonas sp. P51], encoded by tcbF (P27101)
   enzyme: maleylacetate reductase [Sphingobium chlorophenolicum], encoded by pcpE (Q8KN40)
   enzyme: 2-maleylacetate reductase [Hydrogenophaga intermedia], encoded by MAR

Genes (26): hapE, hapA, hapB, pdcE, pdcD, hapD, HapC, linE, pnpC2, pnpC1, pdcG, pnpD, pnpE, tftE, tcpD, linF, clcE, tfdFI, Cgl1159, graC, tsdD, macA, tcbF, pcpE, Cgl3057, MAR

The pathway described above is: 4-hydroxyacetophenone degradation

Identifier: PWY-7002
Pathway class: Aromatic Compound Degradation
Expected taxonomic range: Bacteria
Key reactions: 4-hydroxyacetophenone monooxygenase
